Organism: Homo sapiens

Regulation collected from pathway and interaction resources:
- TACSTD2 (Tumor-associated calcium signal transducer 2) activates [this gene product] [HINT, Lit-BM-17, SIGNOR; PMID 20651236, 33961781, 31177095]
- CD44 (CD44 antigen) acts on [this gene product] [Cellinker; PMID 17579117, 23230278]
- WNK4 (Serine/threonine-protein kinase WNK4) acts on [this gene product] [PhosphoSite, REACH, Sparser, iPTMnet; PMID 17651736, 23433123]
- CLDN19 (Claudin-19) acts on [this gene product] [CellCall, Cellinker, Wang; PMID 28605828]
- EPCAM (Epithelial cell adhesion molecule) acts on [this gene product] [Cellinker, HPRD; PMID 16054130]
- SOX9 (Transcription factor SOX-9) acts on [this gene product] [SPIKE; PMID 18519685]
- TJP1 (Tight junction protein 1) acts on [this gene product] [Cellinker, HPRD, Wang; PMID 10601346]
- TJP2 (Tight junction protein 2) acts on [this gene product] [Cellinker, Wang; PMID 10601346]
- TJP3 (Tight junction protein ZO-3) acts on [this gene product] [Cellinker, Wang; PMID 10601346]
- TWIST1 (Twist-related protein 1) acts on [this gene product] [SPIKE; PMID 16322226]
- Signalling regulators without a cited paper, each activates [this gene product]: FBXO8 [Wang]
- Signalling regulators without a cited paper, each acts on [this gene product]: PRKCA [PhosphoSite, iPTMnet]
- CTBP1 (C-terminal-binding protein 1) represses transcription of [this gene product] [SIGNOR, TRRUST; PMID 19277896]
- ELF3 (ETS-related transcription factor Elf-3) induces transcription of [this gene product] [ARACNe-GTEx, ExTRI, GEREDB, TRRUST, DoRothEA confidence D; PMID 17060315]
- HDAC1 (Histone deacetylase 1) inhibits (majority of sources) or activates [this gene product] [SIGNOR, TRRUST; PMID 19277896]
- RUNX3 (Runt-related transcription factor 3) induces transcription of [this gene product] [TRRUST, DoRothEA confidence D; PMID 19706291]
- SNAI1 (Zinc finger protein SNAI1) represses transcription of [this gene product] [ExTRI, SIGNOR; PMID 19277896]
- SOX9 (Transcription factor SOX-9) represses transcription of [this gene product] [ARACNe-GTEx, ExTRI, NTNU.Curated, TFe, DoRothEA confidence A; PMID 18519685]
- TCF7L2 (Transcription factor 7-like 2) represses transcription of [this gene product] [NTNU.Curated; PMID 18519685]
- TFAP4 (Transcription factor AP-4) induces transcription of [this gene product] [NTNU.Curated; PMID 23752226]
- Transcription factors without a cited paper, each regulates transcription of [this gene product]: TWIST1 [TFe, DoRothEA confidence A]
- hsa-miR-1193 targets the mRNA of [this gene product] [miRTarBase; PMID 32547067]
- Phosphorylation at Ser204 by PRKCA [PhosphoSite]
- Phosphorylation at Ser206 by WNK4 [PhosphoSite, REACH, Sparser; PMID 23433123]
- Binding partners, no direction known: RHOXF2 [HPRD, SPIKE; PMID 16189514]

Intercellular roles and location: adhesion, cell adhesion, cell surface, intracellular, plasma membrane, receptor, tight junction, transmembrane

Target: CLDN7
Identifier: O95471
Protein name: Claudin-7